Curated model of A. baumannii AYE (BioModels MODEL2406250007): Valine, leucine and isoleucine biosynthesis
Organism: Acinetobacter baumannii AYE
14 reactions and 15 genes.

- 2-Oxobutanoate + H+ + Pyruvate → (S)-2-Aceto-2-hydroxybutanoate + CO2 in the cytosol. 2-aceto-2-hydroxybutanoate synthase (EC 2.2.1.6), encoded by ABAYE_RS14145 or (ABAYE_RS16135 and ABAYE_RS16140). Rhea 27657, 27655; KEGG R08648; MetaNetX MNXR95260.
- (S)-2-Aceto-2-hydroxybutanoate + H+ + NADPH → (R)-2,3-Dihydroxy-3-methylpentanoate + NADP+ in the cytosol. Ketol-acid reductoisomerase (2-Acetolactate) (EC 1.1.1.86), encoded by ABAYE_RS16130. Rhea 13496, 13494; MetaNetX MNXR100902.
- (R)-2,3-Dihydroxy-3-methylpentanoate → (S)-3-Methyl-2-oxopentanoate + H2O in the cytosol. Dihydroxy-acid dehydratase (2,3-dihydroxy-3-methylpentanoate) (EC 4.2.1.9), encoded by ABAYE_RS00680 or ABAYE_RS08940 or ABAYE_RS09215. Rhea 27694, 27696; KEGG R05070; MetaNetX MNXR97359.
- 2-Oxoglutarate + L-Isoleucine ⇌ (S)-3-Methyl-2-oxopentanoate + L-Glutamate in the cytosol. Isoleucine transaminase (EC 2.6.1.42), encoded by ABAYE_RS03435. Rhea 24803, 24802; KEGG R02199; MetaNetX MNXR96228.
- 2-Oxoglutarate + L-Leucine ⇌ 4-Methyl-2-oxopentanoate + L-Glutamate in the cytosol. Leucine transaminase (EC 2.6.1.42, 2.6.1.6, 2.6.1.67), encoded by ABAYE_RS03435. Rhea 18323, 18324; KEGG R01090; MetaNetX MNXR96229.
- (S)-2-Acetolactate + H+ + NADPH → (R)-2,3-Dihydroxy-3-methylbutanoate + NADP+ in the cytosol. Ketol-acid reductoisomerase (2,3-dihydroxy-3-methylbutanoate) (EC 1.1.1.86, 1.1.1.383), encoded by ABAYE_RS16130. Rhea 22070, 22068; KEGG R04439; MetaNetX MNXR97523.
- (R)-2,3-Dihydroxy-3-methylbutanoate → 3-Methyl-2-oxobutanoate + H2O in the cytosol. Dihydroxy-acid dehydratase (2,3-dihydroxy-3-methylbutanoate) (EC 4.2.1.9), encoded by ABAYE_RS00680 or ABAYE_RS08940 or ABAYE_RS09215. Rhea 24810, 24811; KEGG R04441; MetaNetX MNXR97358.
- 3-Methyl-2-oxobutanoate + Acetyl-CoA + H2O ⇌ 3-Carboxy-3-hydroxy-4-methylpentanoate + CoA + H+ in the cytosol. 2-isopropylmalate synthase (EC 2.3.3.13), encoded by ABAYE_RS16380. Rhea 21527, 21525; KEGG R01213; MetaNetX MNXR100879.
- 3-Carboxy-3-hydroxy-4-methylpentanoate ⇌ 3-Carboxy-2-hydroxy-4-methylpentanoate + H2O in the cytosol. IP3DH, encoded by ABAYE_RS16695 and ABAYE_RS16700.
- 3-Carboxy-2-hydroxy-4-methylpentanoate + NAD+ → 3-Carboxy-4-methyl-2-oxopentanoate + H+ + NADH in the cytosol. 3-isopropylmalate dehydrogenase (EC 1.1.1.85), encoded by ABAYE_RS16685. Rhea 10894, 10893; KEGG R04426; MetaNetX MNXR100878.
- 3-Carboxy-4-methyl-2-oxopentanoate + H+ → 4-Methyl-2-oxopentanoate + CO2 in the cytosol. 2-Oxo-4-methyl-3-carboxypentanoate decarboxylation (EC 1.1.1.85), no gene assigned. Rhea 25078, 25080; KEGG R01652; MetaNetX MNXR102180.
- ATP + L-Leucine + TRNA(Leu) → AMP + L-Leucyl-tRNA(Leu) + Diphosphate in the cytosol. Leucyl-tRNA synthetase (EC 6.1.1.4), encoded by ABAYE_RS16150. KEGG R03657; MetaNetX MNXR101053.
- ATP + TRNA(Val) + L-Valine → AMP + Diphosphate + L-Valyl-tRNA(Val) in the cytosol. Valyl-tRNA synthetase (EC 6.1.1.9), encoded by ABAYE_RS04250. KEGG R03665; MetaNetX MNXR105186.
- ATP + L-Isoleucine + TRNA(Ile) → AMP + L-Isoleucyl-tRNA(Ile) + Diphosphate in the cytosol. Isoleucyl-tRNA synthetase (EC 6.1.1.5), encoded by ABAYE_RS19095. KEGG R03656; MetaNetX MNXR100820.

Genes: ABAYE_RS16380, ABAYE_RS14145, ABAYE_RS16135, ABAYE_RS16140, ABAYE_RS03435, ABAYE_RS16695, ABAYE_RS16700, ABAYE_RS16130, ABAYE_RS00680, ABAYE_RS08940, ABAYE_RS09215, ABAYE_RS16685, ABAYE_RS16150, ABAYE_RS04250, ABAYE_RS19095